Drug metabolism - other enzymes (pae00983)

Organism: Pseudomonas aeruginosa PAO1
Source: PAMDB

Proteins
GMP synthase [glutamine-hydrolyzing] (guaA, PA3769); Inosine-5'-monophosphate dehydrogenase (guaB, PA3770); Orotate phosphoribosyltransferase (pyrE, PA5331)

Metabolites
5-Thymidylic acid; ADP; Adenosine monophosphate; Adenosine triphosphate; Ammonia; Cytidine; Deoxycytidine; Deoxyuridine; Guanosine monophosphate; Hydrogen ion; Hypoxanthine; Inosinic acid; L-Glutamate; L-Glutamine; Methanol; NAD; NADH; Orotic acid; Orotidylic acid; Phosphate; Phosphoribosyl pyrophosphate; Pimeloyl-[acyl-carrier protein]; Pyrophosphate; Ribose-1-phosphate; Thymidine; Thymine; Uracil; Uridine; Uridine 5'-monophosphate; Water; Xanthylic acid